Organism: Saccharomyces cerevisiae S288C
Location: Mitochondrion inner membrane; Multi-pass membrane protein (Potential)
General function: Involved in binding
Specific function: Mitochondrial transporter that mediates uptake of thiamine pyrophosphate (ThPP) into mitochondria

Metabolites:
Thiamine pyrophosphate

Gene Ontology:
Component: organelle inner membrane; mitochondrial inner membrane; cell part; membrane; organelle membrane
Function: binding
Process: transmembrane transport; establishment of localization; transport

References:
PMID 9169869, PMID 17322287, PMID 9178508, PMID 10930523, PMID 12411483, PMID 14562095

Protein: Mitochondrial thiamine pyrophosphate carrier 1 (TPC1, YGR096W, UniProt P53257)